(GalNAc)1 (GlcNAc)3 (LFuc)1 (Man)3
KEGG glycan G02855

Properties
Mass: 1463.4
Composition: (GalNAc)1 (GlcNAc)3 (LFuc)1 (Man)3
